Relations of Homo sapiens TLL1 in Comparative Toxicogenomics Database, through Pathway Commons
Gene-to-gene relations here were derived automatically, often by joining two papers through a shared chemical. They need not mean that one gene acts on the other.

TLL1 has its expression controlled by TGFB1 [PMID 30165855].
TLL1 is affected by 17beta-estradiol [PMID 30165855]; 2-palmitoylglycerol [PMID 37199045]; 4,4'-sulfonyldiphenol [PMID 27685785, 30951980]; CGP 52608 [PMID 28238834]; N(alpha)-methyl-L-tryptophan [PMID 31054353]; Resveratrol [PMID 23557933]; aflatoxin B1 [PMID 27153756]; aristolochic acid A [PMID 33212167]; benzo[a]pyrene [PMID 27901495, 35870112]; bisphenol A [PMID 27685785, 30816183, 32528016, 37105096]; formaldehyde [PMID 27905399]; fulvestrant [PMID 31601247]; geldanamycin [PMID 26705709]; hydroquinone O-beta-D-glucopyranoside [PMID 17103032]; potassium chromate [PMID 22714537]; silicon dioxide [PMID 23806026]; sodium arsenite [PMID 29361514, 34032870, 37682722]; sulforaphane [PMID 31838189]; triadimefon [PMID 26705709]; trichostatin A [PMID 15901671, 26705709]; zinc sulfate [PMID 16330358].
TLL1 is in a complex with RORA.